22-hydroxy-docosanoyl-CoA (cpd33679) in ModelSEED biochemistry

formula C43H74N7O18P3S, charge -4, mass 1102.075; SMILES CC(C)(COP(=O)([O-])OP(=O)([O-])OC[C@H]1O[C@@H](n2cnc3c(N)ncnc32)[C@H](O)[C@@H]1OP(=O)([O-])[O-])[C@@H](O)C(=O)NCCC(=O)NCCSC(=O)CCCCCCCCCCCCCCCCCCCCCO; InChIKey GREYPJUHRBULIJ-GNSUAQHMSA-J

Synonyms: 22-hydroxybehenoyl-CoA; 22-hydroxydocosanoyl-CoA; C22:0-omega-OH-CoA; omega-hydroxy behenoyl-CoA; omega-hydroxy-C22:0-CoA; omega-hydroxy-docosanoic acid--CoA; omega-hydroxy-docosanoyl-CoA; omega-hydroxy-docosanoyl-coenzyme A

MetaCyc CPD-14826

Formed in:
- O2 + Behenoyl-CoA + Reduced flavin <=> H2O + H+ + Flavin + 22-hydroxy-docosanoyl-CoA (rxn46984)
Consumed in:
- NADP + 22-hydroxy-docosanoyl-CoA <=> NADPH + H+ + 22-oxo-behenoyl-CoA (rxn44768)
- Glycerol-3-phosphate + 22-hydroxy-docosanoyl-CoA <=> CoA + 1-lyso-2-C22:0-omega-hydroxyl-phosphatidic acid (rxn47519)